Ligand: GZMA
Organism: Homo sapiens
Protein name: Granzyme A

Receptors in cell-cell communication lists:
F2R (Proteinase-activated receptor 1): listed by CellChatDB (via LIANA), CellChatDB v2, LIANA consensus, OmniPath ligrecextra; PARs signalling; secreted signaling; KEGG: hsa04080; stimulation
F2RL1 (Proteinase-activated receptor 2): listed by CellChatDB (via LIANA), CellChatDB v2, LIANA consensus, OmniPath ligrecextra; PARs signalling; secreted signaling; KEGG: hsa04080; stimulation
F2RL2 (Proteinase-activated receptor 3): listed by CellChatDB (via LIANA), CellChatDB v2, LIANA consensus, OmniPath ligrecextra; PARs signalling; secreted signaling; KEGG: hsa04080; stimulation
F2RL3 (Proteinase-activated receptor 4): listed by CellChatDB (via LIANA), CellChatDB v2, LIANA consensus, OmniPath ligrecextra; PARs signalling; secreted signaling; KEGG: hsa04080; stimulation
PARD3 (Partitioning defective 3 homolog): listed by CellChatDB (via LIANA), CellChatDB v2, LIANA consensus, OmniPath ligrecextra; PARs signalling; secreted signaling; KEGG: hsa04080; stimulation